Harnessing photosynthesis to produce electricity using cyanobacteria, green algae, seaweeds and plants
Harnessing photosynthesis to produce electricity using cyanobacteria, green algae, seaweeds and plants. Yaniv Shlosberg, et al. Front Plant Sci. 2022;13:955843. PMC9363842, F1

Internal and external mediators that are used in cyanobacterial BPECs. In the photosynthetic pathway, electrons are transferred from water via PSII to the plastoquinone pool (PQ) and this is inhibited by the herbicide DCMU (dashed red line). The PQ pool also accepts electrons from the respiratory pathway which is enhanced by the addition of glucose to the cells. The PQH2 donates electrons to PSI that photo-reduces NADP+ to NADPH. The NADPH molecules can exit the cyanobacteria and reduce the external anode. Then it re-enters the cell to accept additional electrons from PSI. The addition of the NADPH binding protein ferredoxin NADP reductase (FNR) to the external medium inhibits the current by tightly binding the NADPH molecules outside the cell and thereby eliminating the electrical current production (red arrow). The photocurrent generation can be enhanced by the addition of exogenous NADP+ or Thiamine, both cycle electrons between PSI and the external anode. The polymer Me8–PFM and the soluble quinone DCBQ can enter the cells and cycle electrons between the PQ pool and the external anode. The artificial added mediator Fe(CN)6 significantly enhances the current. However, it does not enter the cells and accepts electrons from NADPH at the external surface of the cells. Direct electron transfer is achieved by a direct linkage between the inner part of the cells and the external anode, for example by using nanotubes. Rather than using electron mediators to extract electrons from the cells to the anode, it is also possible to internalize electrons into the photosynthetic pathway. This can be done by reduction of DQ to DQH2 by the cathode, while DQH2 can enter the cells, donate electrons to the PQ pool, and re-exit the cell to accept additional electrons from the cathode. A green circle represents the cyanobacteria. Blue arrows represent the direction of the electron transport between components.
